SQD2, sulfoquinovosyldiacylglycerol 2 (Arabidopsis thaliana)
============================================================

Lipid-related gene in the LIPID MAPS Proteome Database (LMP010437). Gene ID 831888. UniProt Q8S4F6.

Synonyms: F7J8.200; F7J8_200; SQD2; SULFOLIPID SYNTHASE; sulfoquinovosyldiacylglycerol 2
GO function: UDP-glycosyltransferase activity (IDA)
GO process: glycolipid biosynthetic process (IDA)
GO component: chloroplast (IDA); chloroplast envelope (IDA); plastid (IDA)
Domains: Glyco_trans_4_N; Glycosyl transferase, family 1